MNXR201373: brassinosteroid 6-oxygenase

Reaction: 2 reduced [NADPH--hemoprotein reductase] + 6-deoxoteasterone + 2 O2 = 2 oxidized [NADPH--hemoprotein reductase] + teasterone + 3 H2O
Not balanced or not checked.
Compounds:
- reduced [NADPH--hemoprotein reductase] (MNXM1090405; rheaG:11964)
- 6-deoxoteasterone (MNXM735212; chebi:20716), C28H50O3, charge 0, SMILES CC(C)[C@H](C)[C@@H](O)[C@H](O)[C@@H](C)[C@H]1CC[C@H]2[C@@H]3CC[C@H]4C[C@@H](O)CC[C@]4(C)[C@H]3CC[C@]12C
- O2 (MNXM735438; chebi:15379), O2, charge 0, SMILES O=O
- oxidized [NADPH--hemoprotein reductase] (MNXM1090406; rheaG:11965)
- teasterone (MNXM740746; chebi:26863), C28H48O4, charge 0, SMILES CC(C)[C@H](C)[C@@H](O)[C@H](O)[C@@H](C)[C@H]1CC[C@H]2[C@@H]3CC(=O)[C@H]4C[C@@H](O)CC[C@]4(C)[C@H]3CC[C@]12C
- H2O (WATER; mnx:WATER), H2O, charge 0, SMILES [H]O[H]
EC numbers: 1.14.14.179 (brassinosteroid 6-oxygenase)

The same reaction in each source database:
- Rhea 70043: 6-deoxoteasterone + 2 reduced [NADPH--hemoprotein reductase] + 2 O2 = teasterone + 2 oxidized [NADPH--hemoprotein reductase] + 3 H2O + 2 H(+)
